MIBiG BGC0001318: linamarin, lotaustralin

Organism: Manihot esculenta (NCBI taxon 3983)
Biosynthetic class: other
Locus: MIBIG.BGC0001318.1
Annotation: completeness unknown, quality questionable.

Compounds
- linamarin: C10H17NO6, 247.1056 Da; SMILES CC(C)(C#N)O[C@H]1[C@@H]([C@H]([C@@H]([C@H](O1)CO)O)O)O
- lotaustralin

Genes, in cluster order
- Manes.12G132300
- Manes.12G132400 (Manes.12_2): Manes.12_2
- Manes.12G132400 (Manes.12_1): Manes.12_1
- Manes.12G132400
- Manes.12G132500. predicted role: biosynthetic, additional; domains PF00561
- Manes.12G132600
- Manes.12G132700. predicted role: biosynthetic, additional; domains PF00561
- Manes.12G132800. predicted role: biosynthetic, additional; domains p450
- Manes.12G132900. predicted role: biosynthetic, additional; domains p450
- Manes.12G133000. predicted role: biosynthetic, additional
- Manes.12G133100
- Manes.12G133300 (Manes.12_3): Manes.12_3. predicted role: biosynthetic, additional; domains PF00561, Abhydrolase_6
- Manes.12G133200. predicted role: biosynthetic, additional; domains PF00561, Abhydrolase_6
- Manes.12G133300. predicted role: biosynthetic, additional; domains PF00561, Abhydrolase_6
- Manes.12G133400. predicted role: regulatory; domains Pkinase
- Manes.12G133500. predicted role: biosynthetic, additional; domains p450

References: PMID 21707799